cox17 (ZFIN:ZDB-GENE-040912-91)
GO-CAM causal activity model. Organism: Danio rerio.

Annotated activities:
- cox17 acts causally upstream of or within response to copper ion [PMID 17855494]